One subsystem of Curated model of A. baumannii AYE (BioModels MODEL2406250007), a genome-scale metabolic model of Acinetobacter baumannii AYE: 9 reactions and 8 genes.

1. Thiaminase, EC 3.5.99.2
   H2O + Thiamin ⇌ 4-Amino-5-hydroxymethyl-2-methylpyrimidine + 4-Methyl-5-(2-hydroxyethyl)-thiazole + H+  (cytosol)
   Genes: ABAYE_RS01520

2. Hydroxymethylpyrimidine kinase (ATP), EC 2.7.1.49
   4-Amino-5-hydroxymethyl-2-methylpyrimidine + ATP → 4-Amino-2-methyl-5-phosphomethylpyrimidine + ADP + H+  (cytosol)
   Genes: ABAYE_RS14900

3. Phosphomethylpyrimidine kinase, EC 2.7.4.7
   4-Amino-2-methyl-5-phosphomethylpyrimidine + ATP → 2-Methyl-4-amino-5-hydroxymethylpyrimidine diphosphate + ADP  (cytosol)
   Genes: ABAYE_RS14900

4. Thiamine-phosphate diphosphorylase, EC 2.5.1.3
   2-Methyl-4-amino-5-hydroxymethylpyrimidine diphosphate + 4-Methyl-5-(2-phosphoethyl)-thiazole + H+ → Diphosphate + Thiamin monophosphate  (cytosol)
   Genes: ABAYE_RS05515

5. Thiamine-phosphate kinase, EC 2.7.4.16
   ATP + Thiamin monophosphate → ADP + Thiamine diphosphate  (cytosol)
   Genes: ABAYE_RS01005

6. Thiamin pyrophosphatase, EC 3.6.1.-, 3.6.1.15
   H2O + Thiamine diphosphate ⇌ H+ + Phosphate + Thiamin monophosphate  (cytosol)
   Genes: ABAYE_RS16400

7. Hydroxyethylthiazole kinase, EC 2.7.1.50
   4-Methyl-5-(2-hydroxyethyl)-thiazole + ATP ⇌ 4-Methyl-5-(2-phosphoethyl)-thiazole + ADP + H+  (cytosol)
   Genes: ABAYE_RS07715

8. TBT
   5-amino-1-(5-phospho-D-ribosyl)imidazole → 4-Amino-5-hydroxymethyl-2-methylpyrimidine  (cytosol)
   Genes: ABAYE_RS17505

9. DAAO
   Glycine ⇌ Iminoglycine  (cytosol)
   Genes: ABAYE_RS14485

Subsystem: Thiamine metabolism